Pathway figure: Mitochondria act as the key organelle for glucose and lipid metabolism
Paper: Central and Peripheral Metabolic Defects Contribute to the Pathogenesis of Alzheimer's Disease: Targeting Mitochondria for Diagnosis and Prevention. Yunhua Peng, et al. Antioxid Redox Signal.  June 1, 2020;32(16):1188-1236. PMC7196371, FIG. 2
Automatic matches of the figure's words to Homo sapiens gene names (unchecked): WDTC1

Caption: Mitochondria act as the key organelle for glucose and lipid metabolism. Mitochondria are energy generators of cells with two biological functions, the TCA cycle and respiration. The TCA cycle is a circulatory system for the enzymatic reaction of oxidizing acetyl-CoA to CO2 and is simultaneously coupled with OXPHOS to provide energy. The respiration chain is coupled to the production of ATP from ADP while transferring electrons to oxygen, which is reduced to H2O after the reaction. NADH and FADH2 are products of the TCA cycle and substrates for respiration. Glucose and lipids are the major energy substances in the periphery. The brain mainly uses glucose as the sole energy substrate under normal conditions. Glucose is decomposed to pyruvate to produce acetyl-CoA, which initiates the TCA cycle. A vicious cycle of hyperglycemia and mitochondrial dysfunction exists in the CNS and the periphery. Although lipids cannot be energy substrates in the brain, the adult brain is highly enriched in lipids, which not only constitute the structure of membrane system but also participate in signal transduction. Acetyl-CoA is also the subunit for fatty acid synthesis, which is an important process of lipogenesis. The lipogenic pathway can be inactivated by inflammatory factors, whereas insulin signaling stimulates lipogenesis and reduces lipolysis. Under energy-demanding conditions, lipolysis is triggered to release fatty acids and the mitochondrial beta-oxidation ensues for Acetyl-CoA generation, which is enrolled in ketogenesis stimulated by inflammatory factors in the early stage of AD. Ketone bodies, such as acetoacetate and β-HB, are used as neuronal alternative energy fuels. β-HB, β-hydroxybutyrate; ADP, adenosine diphosphate; ATP, adenosine triphosphate; OXPHOS, oxidative phosphorylation. Color images are available online.
